Pathway figure: p53-regulated pathway analysis using the Ingenuity Pathway Knowledge Base (IPKB)
Paper: Activation of p53-regulated pro-apoptotic signaling pathways in PrP-mediated myopathy. Jingjing Liang, et al. BMC Genomics. 2009;10:201-201. PMC2683871, Figure 6
Candidate Homo sapiens genes, from OCR of the figure and alias matching: MMP3, SERPINE1, PERP, CD82, THBD, TANK, DDIT4, S100A4, AK1, PHLDA1, CYFIP2, NFKB1, NR3C1, ESR1, E2F1, TSG101, CCNH, ZNF148, PLK2, TP53, TP53INP1, CCNE2, KLF6, JMY, PEG3, HMGN2, SUB1, SON, CSTF1, CDC14A, SESN1

Caption: p53-regulated pathway analysis using the Ingenuity Pathway Knowledge Base (IPKB). This figure illustrates potential functional relationships of TP53 responsive genes de-regulated in the muscles of Dox-treated Tg(HQK) mice. Direct (solid lines) and indirect (dashed lines) interactions reported for these genes (grey shading) in the IPKB database. Color shading corresponds to the type of de-regulation: red for up-regulated genes, and green for down-regulated genes. The shape of the node indicates the major function of the protein (see key), and a line denotes binding of the products of the two genes while a line with an arrow denotes 'acts on'.
